MNXR105590: Amino Acid-Polyamine-Organocation (APC)

Reaction: L-leucine (MNXM1106761) [side 1] + L-threonine (MNXM142) [side 2] = L-leucine (MNXM1106761) [side 2] + L-threonine (MNXM142) [side 1]
Mass and charge balanced. Transport between compartments.
Compounds:
- L-leucine (MNXM1106761; chebi:57427), C6H13NO2, charge 0, SMILES CC(C)C[C@H]([NH3+])C(=O)[O-]
- L-threonine (MNXM142; chebi:57926), C4H9NO3, charge 0, SMILES C[C@@H](O)[C@H]([NH3+])C(=O)[O-]
EC numbers: 2.A.3.8.1

The same reaction in each source database:
- BiGG r1645 (Amino Acid-Polyamine-Organocation (APC)): L-Leucine [cytosol] + L-Threonine [extracellular] = L-Threonine [cytosol] + L-Leucine [extracellular]
- VMH r1645: L-threonine [cytosol] + L-leucine [extracellular] => L-threonine [extracellular] + L-leucine [cytosol]
